LINC00885 (Homo sapiens): relations recorded in Comparative Toxicogenomics Database

LINC00885 is affected by N,N-diethyl-m-toluamide [PMID 28991164]; fipronil [PMID 28991164].